Kinase: PDK1 (pyruvate dehydrogenase kinase 1)
Species: Homo sapiens
Database: PhosphoSitePlus kinase-substrate dataset
Notation: residue and position, then seven residues on each side, with modifiable residues in lower case

Substrates (2):
- PDHA1 (pyruvate dehydrogenase E1 subunit alpha 1): S293 TYRyHGHsMsDPGVs in E1_dh (in vivo, mouse kinase); S300 sMsDPGVsyRtREEI in E1_dh (in vivo and in vitro); S293 TYRyHGHsMsDPGVs in E1_dh (in vivo and in vitro); S232 NRyGMGtsVERAAAs in E1_dh (in vivo and in vitro)
- PDHA2 (pyruvate dehydrogenase E1 subunit alpha 2): S298 sMsDPGVsyRtREEI in E1_dh (in vitro); S291 TYRyHGHsMsDPGVs in E1_dh (in vitro); S230 NLYGMGTsTERAAAS in E1_dh (in vitro)
